MNXR191895: ascorbate ferrireductase (transmembrane)

Reaction: Ascorbate radical [side 1] + Fe(2+) [side 2] = Fe(3+) [side 2] + L-ascorbate [side 1]
Not balanced or not checked. Transport between compartments.
EC numbers: 1.16.5.1 (Transferred entry: 7.2.1.3); 7.2.1.d

The same reaction in each source database:
- ModelSEED rxn27371 (ascorbate ferrireductase (transmembrane); Fe(III):ascorbate oxidorectuctase (electron-translocating); TRANS-RXN-216.ce; cytochrome b561 (ambiguous)): L-Ascorbate [inside] + Fe+3 [outside] = 2 H+ [inside] + Ascorbate radical [inside] + Fe+2 [outside]
